Identification of Key Genes and FUNCTIONAL Pathway in Radioresistance of Non-Small Cell Lung Cancer
Identification of Key Genes and FUNCTIONAL Pathway in Radioresistance of Non-Small Cell Lung Cancer. Shouying Li, et al. Cancer Manag Res. 2022;14:2871-2884. PMC9512540, F6

Diagram of potential mechanisms of radiation resistance.

Candidate Homo sapiens genes, from OCR of the figure and alias matching: STAT1, JAK1, JAK2, CXCL11, CXCL10, RSAD2, IFIH1
Candidate Mus musculus genes, from OCR of the figure and alias matching: Stat1, Jak1, Jak2, Cxcl11, Cxcl10, Rsad2, Ifih1
